Pathway figure: Involvement of the prohibitin (PHB/PHB1) in granulosa cell (GCs) survival and differentiation functions
Paper: Prohibitin (PHB) roles in granulosa cell physiology. Indrajit Chowdhury, et al. Cell Tissue Res. ;363(1):19-29. PMC4842340, F2
Automatic matches of the figure's words to Homo sapiens gene names (unchecked): BCL2, BAX, OPA1, STAR

Caption: Schematic representation of involvement of the prohibitin (PHB/PHB1) in granulosa cell (GCs) survival and differentiation functions. The schematic diagram showing the supportive role played by PHB/pPHB through Ras-Raf-MEK-ERK pathway in FSH induced differentiation and survival role in GCs. FSH induces up-regulation of PHB/pPHB, OPA1 (optic atrophy 1 (autosomal dominant)), steroidogenic acute regulatory protein (StAR), p450 cholesterol side-chain cleavage enzyme (p450scc), hydroxysteroid dehydrogenase-3β (HSD-3β), and aromatase (cyp19/cyp11a) leading to stimulation of synthesis and secretions of estrogen (E2) and progesterone (P4). Moreover, PHB acting through phospho-PHB (pPHB) mediate activation of pERK expression resulting in enhancement of the Bcl/Bcl-xL pathway and inhibition of Bax-Bak pathway. These events directly inhibit the release of cytochrome c from the inter-mitochondrial space resulting in inhibition of the downstream activation of cleaved caspase 3. ER-Endoplasmic reticulum, FSH-Follicle stimulating hormone, P-phosphate, Bcl2-B-cell CLL/lymphoma 2, Bclxl-B-cell lymphoma-extra large, Bax-BCL2-Associated X Protein, Bak-Bcl-2 homologous antagonist/killer, Ras-Rat sarcoma protein, Raf-Rapidly Accelerated Fibrosarcoma, MEK-Mitogen-activated protein kinase, ERK-Extracellular signal regulated kinase.
